FOXO4 (forkhead box O4)
Signalling relations curated in SPIKE. Organism: Homo sapiens.

Member of: Foxos (family); FOXO4-MYOCD-SRF (complex)
Upstream: AKT1 inhibits (-) FOXO4 by phosphorylation [van der Horst 2007, PMID 17522590]
Upstream: CTNNB1 activates (+) FOXO4 by physical interaction [Tothova 2007, PMID 17254970]
Interacts with: CREBBP [PMID 10973497, 15126506]; OGT (IP) [PMID 19932102]; SIRT1 [PMID 15126506]; USP7 [PMID 16964248]; ESR1 [PMID 11435445]; FOXG1 (IP) [PMID 18391971]; MYOCD [PMID 16054032]; AKT1 [PMID 10217147]; SMAD3 [PMID 15084259]; SMAD4 [PMID 15084259]; MDM2 [PMID 18665269]; CTNNB1 [PMID 15905404]; PIN1 [PMID 18794148]; MAPK8 [PMID 15538382]; SRF [PMID 16054032]; UBC [PMID 16964248]; XPO1 [PMID 11313479]; YWHAQ [PMID 10102273, 11313479]